GlpR - Enterobacteriales
Enterobacteriales, RegPrecise 3

Biological process: Glycerol utilization
Effector: Glycerol 3-phosphate
Regulator family: DeoR
Regulator type: Transcription factor
Regulation mode: repressor
Genomes: Salmonella typhimurium LT2 (12 genes); Yersinia pestis KIM (6 genes); Erwinia carotovora subsp. atroseptica SCRI1043 (9 genes); Photorhabdus luminescens subsp. laumondii TTO1 (5 genes); Klebsiella pneumoniae subsp. pneumoniae MGH 78578 (11 genes); Citrobacter koseri ATCC BAA-895 (10 genes); Serratia proteamaculans 568 (9 genes); Enterobacter sp. 638 (9 genes); Edwardsiella tarda EIB202 (9 genes); Escherichia coli str. K-12 substr. MG1655 (12 genes); Proteus mirabilis HI4320 (8 genes); Erwinia amylovora ATCC 49946 (7 genes)
Most common sites: TGCTCGTTAACGATAA, TGCGCGAAATCAAACA, GGCGCGATAACGCTCA, TGAGCGAAAACGAACA, TGCTCGAAAACGAACA, TGTTCGATAACGAACA

Regulated gene orthologs, most conserved first:
- glpD (aerobic glycerol-3-phosphate dehydrogenase): 12 of 12 genomes (STM3526, y3891, ECA4141, plu0194, KPN_03792, CKO_04845, Spro_4642, Ent638_3835, ETAE_3312, b3426, PMI2930, EAM_3265)
- glpF (glycerol uptake facilitator protein): 12 of 12 genomes (STM4087, y0046, ECA4266, plu4767, KPN_04010, CKO_03071, Spro_4797, Ent638_4046, ETAE_3441, b3927, PMI3211, EAM_0119)
- glpK (glycerol kinase): 12 of 12 genomes (STM4086, y0047, ECA4267, plu4768, KPN_04011, CKO_03072, Spro_4798, Ent638_4047, ETAE_3442, b3926, PMI3210, EAM_0118)
- glpT (glycerol-3-phosphate transporter): 11 of 12 genomes (STM2283, ECA4166, plu4119, KPN_02646, CKO_00537, Spro_0199, Ent638_2804, ETAE_3116, b2240, PMI3591, EAM_0195)
- glpA (anaerobic glycerol-3-phosphate dehydrogenase subunit A): 10 of 12 genomes (STM2284, y0404, ECA4165, KPN_02647, CKO_00536, Spro_0200, Ent638_2805, ETAE_3115, b2241, PMI3592)
- glpB (anaerobic glycerol-3-phosphate dehydrogenase subunit B): 10 of 12 genomes (STM2285, y0405, ECA4164, KPN_02648, CKO_00535, Spro_0201, Ent638_2806, ETAE_3114, b2242, PMI3593)
- glpC (anaerobic glycerol-3-phosphate dehydrogenase subunit C): 10 of 12 genomes (STM2286, y0406, ECA4163, KPN_02649, CKO_00534, Spro_0202, Ent638_2807, ETAE_3113, b2243, PMI3594)
- glpQ (glycerophosphoryl diester phosphodiesterase): 9 of 12 genomes (STM2282, ECA4167, plu4120, KPN_02645, CKO_00538, Spro_0198, ETAE_3117, b2239, PMI3590)
- glpR (glycerol-3-phosphate regulon repressor): 6 of 12 genomes (STM3523, KPN_03789, CKO_04841, Ent638_3832, b3423, EAM_3262)
- glpX (fructose 1,6-bisphosphatase II): 6 of 12 genomes (STM4085, ECA4268, Spro_4799, Ent638_4048, ETAE_3443, b3925)
- glpE (thiosulfate sulfurtransferase): 5 of 12 genomes (STM3525, KPN_03791, CKO_04844, b3425, EAM_3264)
- glpG (membrane protein GlpG): 4 of 12 genomes (STM3524, KPN_03790, b3424, EAM_3263)
